Fatty acid beta-oxidation in Alcanivorax borkumensis (strain ATCC 700651 / DSM 11573 / NCIMB 13689 / SK2)

Class: Lipid metabolism

Member: 3-ketoacyl-CoA thiolase, gene fadA (ABO_1653), UniProt Q0VNZ7, EC 2.3.1.16
  an acyl-CoA + acetyl-CoA = a 3-oxoacyl-CoA + CoA [RHEA:21564]
  Location: Cytoplasm
  Evidence for the pathway: by sequence model
